Relations of Homo sapiens MIR3179-2 in Comparative Toxicogenomics Database, through Pathway Commons

MIR3179-2 is affected by Lactic Acid [PMID 30851411].